# remA regulon

Organism: Bacillus subtilis 168
Source: SubtiWiki

regulator of the extracellular matrix genes

Activated targets (29):
Operon opuBA-opuBB-opuBC-opuBD
  - opuBA (BSU_33730), choline and arsenocholine ABC transporter (ATP-binding protein)
  - opuBB (BSU_33720), choline and arsenocholine ABC transporter (membrane protein)
  - opuBC (BSU_33710), choline and arsenocholine ABC transporter (binding protein)
  - opuBD (BSU_33700), choline and arsenocholine ABC transporter (membrane protein)
Operon opuAA-opuAB-opuAC
  - opuAA (BSU_02980), glycine betaine and arsenobetaine ABC transporter (ATP-binding protein)
  - opuAB (BSU_02990), glycine betaine and arsenobetaine ABC transporter (permease)
  - opuAC (BSU_03000), glycine betaine and arsenobetaine ABC transporter (binding protein)
Operon tapA-sipW-tasA
  - tapA (BSU_24640), primer for TasA oligomerization
  - sipW (BSU_24630), signal peptidase I
  - tasA (BSU_24620), major component of biofilm matrix
Operon opuCA-opuCB-opuCC-opuCD
  - opuCA (BSU_33830), glycine betaine/carnitine/choline/arsenobetaine/arsenocholine ABC transporter (ATP-binding protein)
  - opuCB (BSU_33820), glycine betaine/carnitine/choline/arsenobetaine/arsenocholine ABC transporter
  - opuCC (BSU_33810), glycine betaine/carnitine/choline/arsenobetaine/arsenocholine ABC transporter (binding protein)
  - opuCD (BSU_33800), glycine betaine/carnitine/choline/arsenobetaine/arsenocholine ABC transporter
Operon epsA-epsB-epsC-epsD-epsE-epsF-epsG-epsH-epsI-epsJ-epsK-epsL-epsM-epsN-epsO
  - epsA (BSU_34370), unknown
  - epsB (BSU_34360), protein tyrosine kinase
  - epsC (BSU_34350), UDP-N-acetylglucosamine 4,6-dehydratase
  - epsD (BSU_34340), UDP-GlcNAc-dependent N-acetyl glucosamine transferase
  - epsE (BSU_34330), glycosyltransferase, inhibitor of motility
  - epsF (BSU_34320), unknown
  - epsG (BSU_34310), unknown
  - epsH (BSU_34300), undecaprenyl (UnDP) priming UDP-N-acetyl-glucosamine transferase
  - epsI (BSU_34290), glycosyltransferase
  - epsJ (BSU_34280), UDP-N-acetyl-glucosamine transferase
  - epsK (BSU_34265), poly-N-acetylglucosamine exporter
  - epsL (BSU_34250), phosphoglycosyl transferase
  - epsM (BSU_34240), UDP-2,4,6-trideoxy-2-acetamido-4-amino glucose acetyltransferase
  - epsN (BSU_34230), UDP-2,6-dideoxy 2-acetamido 4-keto glucose aminotransferase
  - epsO (BSU_34220), unknown

Regulator gene: essential sporulation DNA binding protein; regulator of biofilm formation
Function: control of biofilm formation
Locus: BSU_15670
